Ortholog: defect in organelle trafficking protein DotC
KEGG ortholog K12204
Symbol: dotC, traI

[Functional classification]
- KEGG Orthology (KO) > Brite Hierarchies > Protein families: signaling and cellular processes > Secretion system
- Secretion system > Type IV secretion system > Icm/Dot secretion system protein

[Cross-references]
- TC: 3.A.7.9.1 3.A.7.10.1
